Reaction: nitrite (MNXM107) + Acceptor (MNXM8975) + H2O (WATER) = a reduced two electron carrier (MNXM36) + nitrate (MNXM732398)
Not balanced or not checked.
Compounds:
- nitrite (MNXM107; chebi:16301), NO2, charge -1, SMILES O=N[O-]
- Acceptor (MNXM8975; keggC:C00028)
- H2O (WATER; mnx:WATER), H2O, charge 0, SMILES [H]O[H]
- a reduced two electron carrier (MNXM36; metacycM:Donor-H2), H4*, charge 0, SMILES [H][*]([H])([H])[H]
- nitrate (MNXM732398; chebi:17632), NO3, charge -1, SMILES O=[N+]([O-])[O-]

The same reaction in each source database:
- ModelSEED: H2O + Nitrite + Acceptor = Nitrate + Donor-H2

Names: respiratory nitrate reductase; NITRATREDUCT-RXN.c; nitrate reductase; nitrate reductase (acceptor); nitrite:(acceptor) oxidoreductase; nitrite:acceptor oxidoreductase; NITRATREDUCT-RXN.p
EC numbers: 1.7.99.4 (Transferred entry: 1.7.1.1, 1.7.1.2, 1.7.1.3, 1.7.5.1, 1.7.7.2 and 1.9.6.1)
Source identifiers: ModelSEED rxn20280, ModelSEED rxn20281
MetaNetX MNXR175599
